Reaction: (-)-curcuhydroquinone (MNXM169473) = (-)-heliannuol E (MNXM169479)
Not balanced or not checked.
Compounds:
- (-)-curcuhydroquinone (MNXM169473; seedM:cpd28804)
- (-)-heliannuol E (MNXM169479; seedM:cpd28812)

The same reaction in each source database:
- ModelSEED: (-)-curcuhydroquinone = (-)-heliannuol E

Names: RXN-9257.c

Source identifiers: ModelSEED rxn28458
MetaNetX MNXR178320
